Morpholine: biotransformation pathway (enviPath, EAWAG-BBD)

Morpholine is a common organic synthesis reactant used in many industries ranging from petroleum refining to nuclear power generation. It is also a common component of organic syntheses of many pharmaceuticals. Worldwide morpholine production is estimated at nearly 25,000 tons per year. While morpholine itself has shown little toxicity beyond slight mucous membrane irritation in rats ([http://www.ncbi.nlm.nih.gov/pubmed/2731664|Harbison et al., 1989]), when in the natural environment its secondary amine functionality leads inevitably to nitrosation to form N-nitrosomorpholine, a well-characterized carcinogen as described by [http://www.ncbi.nlm.nih.gov/pubmed/11549020|Sielaff et al., 2001]. The large-scale annual usage of morpholine and its potentially carcinogenic effects motivate investigation of the metabolic pathways involved in its biodegradation. Morpholine degradation is completed primarily by the Mycobacterium genus. Morpholine monooxygenase is an important enzyme in this pathway ([http://www.ncbi.nlm.nih.gov/pubmed/11549020|Sielaff et al., 2001]). This enzyme catalyzes the biotransformation of morpholine to 2-(2-aminoethoxy) acetic acid and contains a cytochrome P450 catalytic subunit ([http://www.ncbi.nlm.nih.gov/pubmed/18848727|Shaikh et al., 2009]). Many different species of Mycobacterium have been shown to degrade morpholine via a shared group of degradation reactions for cyclic amines. The characterization of these reactions has been assayed by direct means but with little information about the enzymes involved in the reactions ([http://www.ncbi.nlm.nih.gov/pubmed/10335583|Combourieu et al., 1998]).